Nfix mouse PMID:30503862
Organism: Mus musculus
Type: Gene Ontology causal activity model
Gene products: Nfix

Activities:
1. activity of Nfix [mutant phenotype: PMID 30503862]
   is causally upstream of or within brain morphogenesis [mutant phenotype: PMID 30503862]

2. activity of Nfix [mutant phenotype: PMID 30503862]
   is causally upstream of or within forebrain development [mutant phenotype: PMID 30503862]

3. activity of Nfix [mutant phenotype: PMID 30503862]
   is causally upstream of or within cerebellar cortex morphogenesis [mutant phenotype: PMID 30503862]

4. activity of Nfix [mutant phenotype: PMID 30503862]
   is causally upstream of or within learning [mutant phenotype: PMID 30503862]

5. activity of Nfix [mutant phenotype: PMID 30503862]
   is causally upstream of or within memory [mutant phenotype: PMID 30503862]

6. activity of Nfix [mutant phenotype: PMID 30503862]
   is causally upstream of or within social behavior [mutant phenotype: PMID 30503862]